IRF1 regulon (part 3 of 3)
Candida albicans SC5314, YEASTRACT+

Systematic name: C2_08890W_A
Product: uncharacterized protein
Targets: 5027 genes: 0 with DNA binding evidence, 5027 with expression evidence, 0 with both
Sign: positive means that the factor raises the gene's expression

SPT4, C5_04720C_A, C5_04950C_A, C5_05000C_A, C5_05020C_A, C5_05200C_A, C5_05210W_A, C5_05340W_A, C5_05350W_A, C5_05360C_A, C5_05440C_A, C5_05460C_A, NUO3, C6_00250W_A, OCT1, C6_00360C_A, C6_00390W_A, C6_00560W_A, AIP5, C6_01050W_A, C6_01220C_A, C6_01300W_A, C6_01380C_A, C6_01420C_A, C6_01550C_A,
C6_01560W_A, C6_01880W_A, C6_02020C_A, C6_02030C_A, C6_02410W_A, C6_02470W_A, C6_02530C_A, C6_02540C_A, C6_02550W_A, C6_02560W_A, C6_02580W_A, C6_02650C_A, C6_02760W_A, C6_02950C_A, C6_03000C_A, C6_03280W_A, C6_03290W_A, C6_03320W_A, C6_03420W_A, C6_03470W_A, C6_03540W_A, CCZ1, C6_03590C_A, C6_03820C_A, C6_03880W_A,
C6_04100W_A, C6_04120C_A, C6_04250W_A, C6_04280W_A, C6_04340W_A, C6_04370W_A, C6_04480C_A, C7_00150W_A, C7_00230W_A, C7_00240W_A, C7_00300W_A, C7_00340C_A, C7_00420C_A, C7_00580C_A, C7_00760C_A, C7_00790W_A, C7_00910C_A, KEX1, MSC3, C7_01160C_A, C7_01490W_A, C7_01500W_A, C7_01570C_A, C7_01610W_A, C7_01650W_A,
C7_01670W_A, C7_01710W_A, C7_01720W_A, NSL1, C7_01910C_A, C7_01940C_A, C7_02080W_A, C7_02130W_A, C7_02170C_A, C7_02220C_A, C7_02290W_A, C7_02370W_A, C7_02450W_A, C7_02470C_A, C7_02600C_A, C7_02610C_A, C7_02670W_A, EPT1, C7_02780W_A, C7_02850W_A, C7_03030W_A, C7_03050W_A, C7_03240W_A, C7_03260C_A, C7_03280C_A,
C7_03350C_A, C7_03370C_A, C7_03380W_A, C7_03560W_A, C7_03580C_A, C7_03680W_A, C7_03830C_A, C7_04090C_A, C7_04210C_A, C7_04240C_A, C7_04280C_A, CAC2, CAF16, CAG1, CAK1, CAM1, CAM1-1, CAN1, CAN2, CAP4, CAT1, CAT8, CBF1, CBP1, CBR1,
CCE1, CCP1, CDC10, CDC11, CDC12, CDC14, CDC19, CDC21, CDC3, CDC5, CDC50, CDC55, CDC60, CDR4, CGR1, CHA1, CHC1, CHS1, CHS8, CIRT4B, CIT1, CLB2, CLC1, CMD1, CMK1,
COF1, COI1, COQ3, COQ4, COQ5, COQ6, COX13, COX15, COX4, COX5, COX7, COX8, COX9, CPA1, CPA2, CRC1, CRG1, CRP1, CR_00130C_A, CR_00350W_A, CR_00690C_A, CR_00750C_A, CR_00910W_A, CR_00990W_A, CR_01180W_A,
CR_01260W_A, NNF1, CR_01420W_A, GPI15, CR_01630C_A, CR_01720W_A, CR_02060W_A, CR_02120C_A, CR_02260C_A, CR_02460W_A, CR_02500W_A, CR_02570C_A, CR_02630C_A, CR_02670C_A, CR_02680W_A, CR_02690W_A, CR_02800C_A, CR_02880W_A, CR_02940C_A, CR_03020C_A, DOM34, CR_03120W_A, CR_03410W_A, CR_03460W_A, CR_03470W_A,
CR_03480W_A, CR_03520C_A, CR_03540W_A, CR_03690W_A, CR_03710C_A, CR_03730C_A, CR_03780C_A, CR_03860C_A, CR_03870W_A, CR_04020C_A, CR_04280C_A, CR_04350C_A, CR_04490C_A, CR_04500C_A, CR_04600W_A, CR_04820W_A, CR_04850C_A, CR_04860C_A, CR_05030W_A, CR_05210W_A, CR_05310W_A, CR_05370W_A, CR_05440W_A, CR_05460W_A, CR_05710C_A,
CR_05750W_A, CR_05840W_A, CR_05900W_A, CR_05910W_A, CR_06010W_A, CR_06020W_A, CR_06070W_A, CR_06100C_A, CR_06170W_A, HRD1, CR_06500C_A, CR_06550C_A, ICE2, CR_06650C_A, CR_06690C_A, CR_06770C_A, CR_06790C_A, CR_06920W_A, CR_06980W_A, CR_07110C_A, CR_07120C_A, CR_07170W_A, CR_07340C_A, CR_07460C_A, CR_07470W_A,
CR_07500W_A, CR_07700W_A, CR_08000C_A, CR_08300C_A, CR_08430W_A, CR_08480C_A, CR_08650C_A, CR_08830W_A, CR_08900C_A, CR_09010C_A, CR_09070C_A, CR_09140C_A, CR_09150W_A, CR_09330C_A, UBC7, CR_09460C_A, CR_09490W_A, CR_09500C_A, CR_09590W_A, CR_09670C_A, CR_09930W_A, CR_10020C_A, CR_10040W_A, CR_10130W_A, CR_10200W_A,
CSH1, CSK1, CSO99, CSP37, CTA9, CTM1, CTP1, CTR1, CUE5, CUP1, CWH41, CWH43, CWH8, CYB2, CYC1, CYK3, CYP1, CYS3, CYS4, DAD1, DAD4, DAG7, DAK2, DAL9, DAO1,
DAO2, DAP1, DBF2, DCR1, DCW1, DDR48, DED81, DES1, DFG10, DIE2, DIP5, DLD1, DLD2, DOG1, DOS2, DOT5, DPP1, DPP2, DPS1-1, DQD1, DSL1, DUG3, DUO1, DUR1,2, EBP1,
ECM14, ECM15, ECM17, ECM25, ECM3, ECM331, ECM4, ECM42, EFT2, EGD2, EHD3, EIF4E, EMP24, ENO1, ERG1, ERG10, ERG11, ERG13, ERG20, ERG24, ERG251, ERG26, ERG27, ERG28, ERG3,
ERG4, ERG5, ERG6, ERG9, ERP5, ERV25, ERV29, ESS1, EXO70, EXO84, FAD1, FAD2, FBA1, FCY2, FCY23, FEN12, FET33, FET34, FET99, FGR17, FGR23, FGR29, FGR38, FGR51, FMA1,
FRP1, FRP2, FTR1, FUS1, GAD1, GAP1, GAP2, GAP5, GAP6, GCF1, GCN4, GCR3, GCS1, GCV1, GCV2, GCV3, GCY1, GDB1, GDH2, GDH3, GGA2, GIT1, GLC3, GLE2, GLK1,
GLK4, GLN1, GLO1, GLT1, GLX3, GLY1, GNA1, GND1, GNP1, GOR1, GPD1, GPH1, GPI1, GPI8, GPM1, GPM2, GPX3, GRE3, GRP1, GRP2, GRS1, GRX3, GSG1, GSP1, GST2,
GSY1, GUP1, GUT2, GVP36, HAL21, HAL22, HAM1, HAP43, HAT1, HBR2, HEM13, HEM14, HEM15, HET1, HEX3, HGT18, HGT19, HGT2, HGT20, HGT3, HGT4, HGT5, HGT6, HGT7, HHF1,
HHF22, HHO1, HHT1, HHT2, HHT21, HIS1, HIS4, HIS5, HIS7, HMO1, HMX1, HNT2, HOF1, HOL4, HOM2, HOM3, HOM6, HOS3, HRK1, HRT2, HSK3, HSM3, HSP104, HSP21, HSP78,
HSX11, HTA1, HTA2, HTA3, HTB1, HTS1, HWP1, HXK2, IDP1, IFD6, IFE1, IFE2, IFI3, ILS1, ILV1, ILV2, ILV3, ILV5, ILV6, IME2, IML1, INO1, INO4, INP51, INT1,
IPP1, IQG1, ISA2, ISN1, IST2, ITR1, ITS1, ITS2, JAB1, KAR2, KRS1, KTR4, LAB5, LAP3, LCB4, LEM3, LEU1, LEU2, LEU4, LEU42, LIG1, LIG4, LIP6, LKH1, LPT1,
LRO1, LSP1, LYS1, LYS12, LYS142, LYS2, LYS22, LYS4, LYS5, LYS9, MAD2, MAF1, MCA1, MCM1, MSC7, MDG1, MDH1, MDH1-3, MED10, MED11, MED16, MED5, MEP1, MES1, MET1,
MET10, MET13, MET14, MET15, MET16, MET18, MET2, MET28, MET3, MET4, MET6, MGE1, MIS11, MKK2, MLC1, MLS1, MMD1, MNN1, MNN13, MNN14, MNN24, MNN4, MNS1, MOB1, MON2,
MP65, MSK1, MSO1, MTW1, MUM2, MUP1, MUQ1, MVB12, MXR1, NAB3, NAG3, NAT4, NBP35, NCE102, NCE4, NCP1, NCR1, NHP6A, NIT2, NIT3, NMT1, NPL6, NPR1, NRM1, NTF2,
NTH1, NUF2, NUO1, NUP, NUP82, OBPA, OFD1, OFR1, OLE1, OPI3, OPT1, OPT2, OPT3, OPT4, OPT7, OPT8, ORC3, OSM1, OSM2, OST1, OXR1, PAD1, PAN1, PCL5, PCL7,
PCT1, PDC11, PDK2, PDR16, PDR6, PDX3, PEP12, PEX1, PEX11, PEX12, PEX14, PEX17, PEX2, PEX22, PEX4, PEX6, PEX8, PFK1, PFK2, PGA10, PGA14, PGA23, PGA33, PGA4, PGA59,
PGA7, PGI1, PGK1, PGM2, PHM5, PHM7, PHO100, PHO15, PHR2, PIKA, PIL1, PLB1, PLB3, PLB4.5, PLB5, PMM1, PMT1, PMT2, PMT4, PNC1, PNG2, POB3, POL30, POL93, POR1,
POS5, POX1, PPH21, PPT2, PPZ1, PRB1, PRC2, PRC3, PRD1, PRE1, PRK1, PRO1, PRO2, PRP22, PRR2, PRX1, PSA2, PSD1, PSF2, PST1, PST2, PST3, PTC4, PTC6, PTR22,
PTR3, PUT1, PUT2, PUT4, PYC2, QCR7, QDR2, RAC1, RAD16, RAD51, RAD54, RAD57, RAM2, RAV2, RBD1, RBE1, RBT4, RBT5, RDN18, RDN58, RER2, REV3, REX2, RFC1, RGD1,
RGS2, RHD1, RHR2, RIB3, RIB4, RIB5, RIM1, RIM101, RIM11, RIM8, RNH35, RNR1, RNR21, RNR22, ROT2, RPL10, RPL10A, RPL11, RPL12, RPL17B, RPL2, RPL20B, RPL24A, RPL9B, RPN4,
RPN5, RPS20, RPS26A, RPS4A, RRD1, RSN1, RSP5, RSR1, RTA4, RTG1, RTS1, RVS162, RVS167, SAC1, SAH1, SAM2, SAM4, SAP9, SAR1, SBP1, SCO1, SCP1, SCS7, SCT1, SCT2,
SDC1, SDS22, SEC1, SEC15, SEC2, SEC20, SEC21, SEC23, SEC26, SEC3, SEC5, SEC7, SEC72, SEC9, SEO1, SER1, SER33, SFL1, SFT1, SGA1, SHM1, SHM2, SIP5, SIR2, SIS1,
SKN2, SKP1, SLA1, SLA2, SLD1, KER1, SMI1, SMP2, SMT3, SNF4, SNL1, SNO1, SNP3, SNZ1, SOL3, SPC98, SPE1, SRB1, SRO77, SRV2, SSN8, SSO2, STB3, STB5, STF2,
STP1, STR2, SUA71, SUB2, SUC1, SUL2, SUN41, SUP35, SUR2, SUR7, SWI1, SYG1, TAF14, TAF19, TAF4, TCC1, TDH3, TEA1, TEF1, TEF2, TEP1, TFC4, TFP1, TFS1, TGL99,
THI20, THR1, THR4, TIF, TIP120, TIP41, TKL1, TLG2, TNA1, TOS1, TOS4, TPD3, TPI1, TPK2, TPO3, TPS1, TPS2, TPS3, TRP2, TRP4, TRP5, TRS20, TRS33, TUB1, TUB2,
TUB4, TUS1, UBA4, UBC4, UBC8, UCF1, UGA6, UGP1, UPC2, URA1, URA5, USO5, VAC8, VCX1, VMA10, VMA11, VMA13, VMA4, VMA5, VMA7, VPH1, VPH2, VPS2, VPS23, VPS33,
WBP1, WH11, WOR4, XKS1, XYL2, YBN5, YCF1, YDC1, YFH1, YHB4, YKE2, YKT6, YMC2, YPT1, YPT52, YPT72, YSA1, YTH1, YVC1, YWP1, ZCF10, ZCF14, ZCF20, ZCF24, ZCF6,
ZWF1, tR(UCU)4

RNA-seq analysis - WT vs TF Deletion (indirect evidence; PMID 36004328). Strain CEC4664. Condition: Grown overnight in YPD medium and diluted in fresh YPD medium to OD600 of 0.1 and grown for 4 h at 30°C. Transcription factor gene deletion. Genes negatively regulated (1599):
ABC1, ABP140, ABZ1, ACC1, ACO1, ADE4, ADP1, AFG3, AGP3, AHR1, AKL1, ALD5, ALD6, ALG9, ALK2, ALR1, ALS1, ALS5, AMN1, AMO2, AOX2, APC1, APG7, APN1, APN2,
APR1, ARG11, ARL1, ARP2, ARR3, ARX1, ASC1, ASH1, ASR1, ASR3, ATO5, ATP1, ATP18, ATS1, AVT1, BCK1, BCR1, BEM1, BEM2, BEM3, BET2, BGL22, BLM3, BMS1, BMT3,
BMT5, BNI4, BOI2, BRE1, BRG1, BUD14, BUD21, BUD22, BUD23, BUD31, C1_00020C_A, C1_00030C_A, C1_00100C_A, C1_00160C_A, C1_00330C_A, C1_00410C_A, C1_00450C_A, C1_00510W_A, C1_00540C_A, C1_00570C_A, C1_01040W_A, C1_01160C_A, C1_01210W_A, C1_01340C_A, C1_01470W_A,
C1_01580W_A, C1_01590C_A, C1_01630W_A, C1_01680C_A, C1_01710W_A, C1_01900C_A, C1_01910W_A, C1_02000W_A, C1_02270C_A, C1_02370C_A, C1_02430C_A, C1_02440C_A, C1_02450C_A, C1_02730W_A, C1_02900C_A, C1_02940C_A, C1_03040W_A, C1_03140W_A, C1_03270W_A, C1_03280W_A, C1_03360W_A, C1_03600W_A, C1_03620C_A, C1_03790C_A, C1_03830C_A,
C1_03840W_A, C1_03870C_A, C1_03910C_A, C1_03990W_A, C1_04040C_A, RPN13, C1_04350C_A, C1_04510W_A, C1_04530C_A, C1_04600C_A, C1_04620W_A, NEO1, C1_04640W_A, C1_04710C_A, C1_04720W_A, C1_05210C_A, C1_05230W_A, C1_05250W_A, C1_05330C_A, C1_05360C_A, C1_05380C_A, C1_05630C_A, C1_05970W_A, C1_05980W_A, C1_06190C_A,
C1_06250W_A, C1_06350W_A, C1_06390W_A, C1_06400C_A, C1_06440C_A, C1_06530C_A, C1_06540C_A, C1_06600W_A, C1_06670W_A, C1_06760C_A, C1_06770W_A, C1_06820W_A, C1_06910C_A, C1_06980C_A, C1_07090C_A, C1_07130C_A, C1_07150W_A, C1_07220W_A, C1_07390W_A, C1_07450W_A, C1_07490C_A, C1_07530W_A, C1_07630W_A, C1_07790C_A, C1_07950C_A,
C1_08110W_A, C1_08610C_A, C1_08630W_A, C1_08900W_A, C1_08920W_A, C1_08960W_A, C1_08970W_A, C1_09020W_A, C1_09040C_A, C1_09210C_A, C1_09320C_A, C1_09330W_A, C1_09430W_A, C1_09540W_A, C1_09710C_A, C1_09780C_A, C1_09790C_A, C1_09810W_A, C1_09840C_A, C1_10200C_A, C1_10250C_A, C1_10350C_A, C1_10360C_A, C1_10440W_A, C1_10470W_A,
C1_10500W_A, C1_10580C_A, C1_10620W_A, C1_10630C_A, C1_10710C_A, C1_10730W_A, C1_10840C_A, C1_10880W_A, C1_10950C_A, C1_10970W_A, C1_11000C_A, C1_11080W_A, C1_11110C_A, C1_11150W_A, C1_11260C_A, C1_11320C_A, C1_11370C_A, C1_11530C_A, C1_11880W_A, C1_11890W_A, C1_11970C_A, C1_12350W_A, C1_12400C_A, C1_12440W_A, C1_12570C_A,
C1_12670C_A, C1_12680W_A, C1_12710C_A, RIB7, C1_12820C_A, C1_12910W_A, C1_13000W_A, C1_13010W_A, C1_13060C_A, C1_13370W_A, C1_13380W_A, C1_13430C_A, C1_13490C_A, C1_13810W_A, C1_13820C_A, SMF13, C1_14050C_A, C1_14080W_A, C1_14160W_A, AEP3, LSM5, C1_14450C_A, RPN11, C1_14470W_A, C1_14480W_A,
C1_14500C_A, C1_14520W_A, C1_14530W_A, C1_14560C_A, C1_14580C_A, C2_00110W_A, HMA1, PRP18, C2_00220C_A, C2_00310W_A, C2_00400C_A, C2_00410C_A, C2_00490W_A, C2_00540W_A, C2_00600C_A, C2_00640W_A, C2_00690W_A, C2_00700W_A, C2_00730C_A, C2_00750W_A, C2_00790C_A, C2_00820W_A, C2_00840W_A, C2_01050W_A, C2_01060C_A,
C2_01070W_A, C2_01160W_A, NRI1, C2_01490C_A, C2_01690W_A, C2_01750C_A, C2_01800W_A, C2_02040W_A, C2_02080W_A, C2_02120W_A, C2_02150C_A, C2_02170W_A, C2_02270C_A, VAM6, C2_02490C_A, C2_02520W_A, C2_02540W_A, C2_02550C_A, C2_02630W_A, C2_02710C_A, C2_02720W_A, ECS3, C2_02750C_A, MUD2, C2_02820C_A,
ERI1, C2_03000C_A, C2_03130W_A, C2_03500W_A, C2_03560C_A, C2_03830W_A, SMX2, C2_03910C_A, C2_03950W_A, C2_04080W_A, C2_04120C_A, CWR1, C2_04500W_A, C2_04570W_A, C2_04770W_A, C2_04780W_A, C2_04790C_A, C2_04820W_A, C2_04870C_A, C2_05040C_A, C2_05050C_A, C2_05080C_A, C2_05160C_A, C2_05270W_A, C2_05300C_A,
C2_05520W_A, SNP1, C2_05570C_A, C2_05580W_A, C2_05640W_A, OSH4, C2_05750W_A, C2_05760C_A, C2_05810W_A, C2_05840W_A, C2_05960C_A, C2_05980C_A, C2_05990C_A, C2_06200C_A, C2_06440C_A, C2_06520C_A, C2_06530W_A, C2_06660W_A, C2_06780C_A, C2_06790W_A, C2_06850W_A, C2_06890C_A, C2_06930C_A, C2_06950C_A, C2_07000W_A,
C2_07010W_A, C2_07030C_A, C2_07040W_A, C2_07110C_A, C2_07220W_A, NAM8, C2_07610C_A, C2_07680W_A, C2_07740W_A, C2_08180C_A, C2_08260W_A, C2_08330W_A, C2_08530C_A, C2_08830W_A, C2_08840W_A, C2_08920W_A, RPN12, C2_09250W_A, C2_09290W_A, PPR11, RHA1, C2_09480W_A, C2_09500W_A, C2_09510C_A, C2_09660W_A,
C2_09670C_A, COE1, C2_09810C_A, C2_09930W_A, C2_10000C_A, C2_10070W_A, PPR7, UBP8, ECS1, C2_10160W_A, MET32, C2_10670W_A, C2_10700C_A, C2_10730W_A, C2_10740C_A, C2_10800W_A, C2_10810W_A, C2_10820C_A, C2_10850C_A, C3_00010C_A, C3_00030C_A, C3_00100W_A, C3_00130C_A, C3_00140W_A, C3_00150W_A,
C3_00160C_A, C3_00170C_A, C3_00300W_A, C3_00360W_A, C3_00420W_A, C3_00450C_A, C3_00510W_A, C3_00590W_A, C3_00640W_A, C3_00830C_A, C3_00910W_A, C3_01060W_A, C3_01120W_A, C3_01180C_A, C3_01430W_A, C3_01520C_A, C3_01560W_A, C3_01610W_A, C3_01800C_A, C3_01850W_A, C3_02020W_A, C3_02030W_A, C3_02040C_A, PSP2, C3_02350W_A,
C3_02390W_A, C3_02620C_A, C3_02760C_A, C3_02790W_A, C3_02870C_A, C3_02880W_A, C3_03070W_A, C3_03130C_A, C3_03260W_A, C3_03470W_A, PHB12, C3_04330C_A, C3_04370C_A, SNU13, C3_04510W_A, C3_04540C_A, C3_04630W_A, C3_04700W_A, C3_04740C_A, C3_04790W_A, C3_04800C_A, C3_05110W_A, C3_05140C_A, C3_05150W_A, C3_05160C_A,
C3_05320W_A, C3_05410W_A, C3_05460W_A, C3_05510W_A, C3_05950W_A, C3_05990C_A, C3_06160C_A, C3_06260C_A, C3_06370C_A, C3_06420C_A, C3_06710W_A, C3_06740W_A, C3_06760W_A, C3_06830C_A, C3_06950W_A, C3_07120W_A, C3_07170C_A, C3_07290W_A, C3_07380W_A, C3_07400W_A, EVP1, C3_07600W_A, C3_07630C_A, HIR3, C3_07800C_A,
C3_07840C_A, C3_07850W_A, C3_07900C_A, C3_07910W_A, C3_07920W_A, C3_07930C_A, C4_00030C_A, C4_00060W_A, C4_00070C_A, C4_00080C_A, C4_00100C_A, C4_00250W_A, C4_00320C_A, C4_00330C_A, C4_00640W_A, C4_00660W_A, C4_00690C_A, C4_00710W_A, C4_00810C_A, C4_00820W_A, C4_00850C_A, C4_01120C_A, C4_01130C_A, C4_01230C_A, C4_01290W_A,
C4_01300W_A, C4_01420W_A, C4_01430C_A, C4_01500W_A, C4_01650C_A, C4_01720C_A, ATG11, C4_02090C_A, C4_02260C_A, PRE7, C4_02570C_A, C4_02700W_A, C4_02770C_A, C4_02780W_A, C4_02850W_A, C4_02960W_A, MGM1, C4_03040W_A, DNF3, C4_03140C_A, C4_03190W_A, C4_03230C_A, CPD2, AIF1, C4_03410W_A,
C4_03530W_A, C4_03680C_A, C4_03740W_A, C4_03750C_A, C4_03770W_A, C4_03830W_A, C4_03990C_A, C4_04090C_A, C4_04160W_A, C4_04180C_A, C4_04240C_A, C4_04330C_A, C4_04380C_A, C4_04440W_A, SAK1, C4_04490C_A, C4_04520W_A, OMA1, C4_04630C_A, C4_04750W_A, C4_04810C_A, C4_04820C_A, C4_05010W_A, C4_05160C_A, C4_05230C_A,
C4_05250W_A, C4_05260W_A, C4_05330C_A, C4_05400C_A, C4_05620C_A, C4_05650W_A, C4_05740C_A, C4_05900C_A, C4_06160W_A, C4_06210C_A, CCJ1, C4_06680C_A, C4_06690C_A, C4_06770W_A, C4_06790W_A, C4_06850C_A, C4_06860C_A, SEM1, C4_06910W_A, C4_07010C_A, C4_07020C_A, C4_07060W_A, BRR2, C4_07130W_A, C4_07140W_A,
C4_07150W_A, C4_07220C_A, C4_07240W_A, C4_07260W_A, C5_00030W_A, C5_00040C_A, C5_00060C_A, C5_00130C_A, C5_00160W_A, C5_00170W_A, C5_00260W_A, C5_00310C_A, C5_00320W_A, C5_00330C_A, UBC13, DNF2, C5_00620W_A, C5_00820W_A, C5_01020C_A, C5_01070C_A, C5_01110W_A, PPR4, C5_01150C_A, C5_01160C_A, C5_01170W_A,
C5_01310W_A, C5_01430C_A, C5_01610W_A, C5_01710C_A, C5_01730W_A, C5_02010C_A, C5_02020C_A, C5_02060W_A, C5_02130W_A, C5_02190C_A, C5_02210W_A, C5_02220C_A, PRE4, C5_02320C_A, C5_02590C_A, C5_02660C_A, C5_02780W_A, C5_03030W_A, C5_03040W_A, C5_03290C_A, C5_03410C_A, C5_03440W_A, C5_03470C_A, C5_03510C_A, C5_03530C_A,
C5_03550W_A, C5_03630C_A, C5_03640W_A, C5_03670C_A, C5_03930C_A, C5_03950W_A, C5_04030W_A, C5_04140W_A, C5_04290C_A, C5_04350C_A, C5_04420W_A, C5_04690C_A, C5_04840C_A, C5_04900C_A, C5_04910W_A, C5_04920C_A, C5_04990W_A, C5_05250C_A, PSY4, C5_05510C_A, C6_00090W_A, C6_00120W_A, C6_00170C_A, C6_00310W_A, C6_00520W_A,
C6_00550W_A, C6_00690W_A, C6_00800C_A, C6_00920W_A, AEP1, C6_01040C_A, C6_01330C_A, C6_01350W_A, C6_01450C_A, C6_01460C_A, C6_01620W_A, C6_01780C_A, C6_01890C_A, C6_01940W_A, C6_01960W_A, C6_01980C_A, C6_02090C_A, CMI1, C6_02210W_A, C6_02230W_A, C6_02250W_A, C6_02280W_A, C6_02290C_A, C6_02330W_A, C6_02350C_A,
C6_02380W_A, C6_02430W_A, C6_02450W_A, C6_02480W_A, C6_02690C_A, C6_02880W_A, C6_02900C_A, C6_02930W_A, C6_02940C_A, C6_03180C_A, C6_03210C_A, C6_03220W_A, C6_03260W_A, C6_03310W_A, C6_03370W_A, C6_03380W_A, C6_03390W_A, C6_03440W_A, C6_03460W_A, C6_03550C_A, C6_03620C_A, C6_03730C_A, C6_03780C_A, C6_03950C_A, C6_03990C_A,
C6_04140C_A, C6_04180W_A, C6_04400W_A, C6_04440C_A, C6_04470C_A, C6_04530C_A, C7_00010C_A, C7_00060C_A, C7_00130W_A, C7_00160C_A, C7_00190W_A, C7_00310C_A, C7_00330C_A, C7_00350C_A, C7_00380W_A, C7_00490C_A, C7_00500W_A, C7_00780W_A, C7_00830C_A, C7_00880C_A, C7_01010W_A, C7_01020C_A, C7_01030C_A, C7_01040C_A, C7_01100C_A,
C7_01210C_A, C7_01270C_A, C7_01390W_A, C7_01480W_A, C7_01600W_A, C7_01660C_A, C7_01880C_A, C7_01990C_A, C7_02010C_A, C7_02110W_A, C7_02280W_A, C7_02340C_A, C7_02350C_A, C7_02460C_A, C7_02480W_A, DOA10, C7_02920W_A, C7_02930C_A, C7_02960C_A, SAP190, C7_03150W_A, C7_03200C_A, C7_03270W_A, C7_03310W_A, C7_03400C_A,
C7_03480W_A, C7_03590C_A, SDD3, C7_03620C_A, C7_03730C_A, C7_03850W_A, C7_03880C_A, C7_03890C_A, C7_03970C_A, C7_03990C_A, C7_04140C_A, C7_04150W_A, C7_04200C_A, C7_04260W_A, C7_04310C_A, C7_04320W_A, C7_04340C_A, CAP1, CAR1, CAR2, CAS5, CBK1, CCC1, CCS1, CCT2,
CCT3, CCT5, CCT6, CCT8, CCW14, CDC20, CDC39, CDC4, CDC46, CDC48, CDC54, CDG1, CDH1, CDL1, CDR1, CDR11, CDR2, CDR3, CEM1, CET1, CFL11, CFL2, CHK1, CHO2, CHR1,
CHS2, CHS3, CHS4, CHS7, CHT1, CHT2, CIC1, CKA1, CKA2, CKB1, CLA4, CLG1, CLN3, CNB1, CNH1, CNS1, CNT, COX11, CPP1, CPR3, CPR6, CRD2, CRH11, CRZ1, CRZ2,
CR_00010C_A, CR_00040C_A, NGS1, CR_00230W_A, CR_00270C_A, CR_00290W_A, CR_00380W_A, CR_00430C_A, CR_00460C_A, CR_00470W_A, CR_00600C_A, CR_00870C_A, CAB3, PRP40, CR_01170W_A, CR_01300W_A, CR_01320C_A, CR_01370C_A, CR_01410C_A, CR_01600C_A, PRP24, CR_01710W_A, CR_01770C_A, CR_01780W_A, CR_01790C_A,
CR_01820W_A, CR_01950W_A, CR_02030C_A, CR_02390W_A, CR_02410W_A, CR_02420W_A, CR_02470W_A, CR_02550C_A, CR_02700W_A, CR_02890C_A, ATG13, CR_02930W_A, CR_03110W_A, CR_03230W_A, CR_03310C_A, CR_03360W_A, CR_03400W_A, CR_03670W_A, CR_03760W_A, CR_03840C_A, CR_03930C_A, CR_03940W_A, CR_04110W_A, CR_04140W_A, CR_04160C_A,
CR_04170W_A, CR_04240C_A, CR_04580W_A, CR_04650W_A, CR_04750W_A, CR_04870C_A, CR_05450C_A, CR_05480W_A, CR_05550C_A, CR_05560W_A, CR_05640C_A, MDM36, CR_05980W_A, CR_06040W_A, CR_06090W_A, CR_06190C_A, CR_06200C_A, CR_06210C_A, CR_06220C_A, CR_06330C_A, CR_06380C_A, CR_06530W_A, YBH3, CR_06600C_A, CR_06630W_A,
CR_06680C_A, SPC97, CR_07020W_A, CR_07030C_A, CR_07080W_A, CR_07250C_A, CR_07310W_A, CR_07320C_A, FUN30, DBP6, CR_07910C_A, CR_07940W_A, CR_08050C_A, CR_08110W_A, CR_08200C_A, CR_08280W_A, CR_08350W_A, CR_08420W_A, CR_08450C_A, CR_08470W_A, CR_08500W_A, CR_08550W_A, CR_08590W_A, CR_08610W_A, CR_08640C_A,
CR_08670C_A, CR_08680C_A, CR_08940W_A, SLP3, CR_09100C_A, CR_09110C_A, PRP4, CR_09530C_A, CR_09570W_A, CR_09740W_A, CR_09750C_A, CR_09800C_A, CR_10140W_A, CR_10230W_A, CR_10260W_A, CR_10290C_A, CR_10380C_A, CR_10400W_A, CR_10410C_A, CR_10470C_A, CR_10510W_A, VPS3, BPL1, CR_10640W_A, CSM1,
CR_10750C_A, CR_10770W_A, CR_10810C_A, CSE4, CSI2, CSM3, CSR1, CTA1, CTA2, CTA26, CTF18, CUP9, CYM1, CYP5, CYR1, DAC1, DAL1, DBF4, DBP2, DBP3, DBP7, DBP8, DCK1, DCK2, DCP2,
DDI1, DED1, DEF1, DFI1, DIM1, DIP2, DJP1, DNM1, DOA1, DOA4, DOT4, DRE2, DRG1, DRS1, DSE1, DTD2, DUR4, DUR7, DYN1, EAF6, ECM1, ECM21, ECM29, EFG1, ELF1,
ELP3, EMC9, ENA2, ENA21, ENG1, ENP1, ENP2, EPL1, ERB1, ERG12, ERG8, ERO1, EXG2, FAA21, FAA4, FAD3, FAL1, FAS1, FAS2, FBP1, FDH1, FESUR1, FET3, FET31, FGR22,
FGR24, FGR41, FGR44, FGR6-1, FGR6-10, FGR6-3, FGR6-4, FLO8, FLO9, FLU1, FMO1, FOL1, FRE10, FRP5, FTH2, FTR2, FUN12, FUR4, FYV5, GAC2, GAL1, GAL10, GAL4, GAL7, GAP4,
GAR1, GCD1, GCD11, GCD2, GCD6, GCD7, GCN1, GCN20, GCN3, GFA1, GIN1, GIN4, GIT3, GLC7, GNP3, GPR1, GPX2, GRE2, GRF10, GSC1, GSL1, GSL2, GTT11, GTT12, GUA1,
GUT1, HAC1, HAK1, HAL9, HAS1, HAT2, HBR1, HBR3, HCA4, HCH1, HCR1, HEM1, HGH1, HGT1, HGT10, HGT12, HGT16, HIR1, HLJ1, HMG1, HMI1, HMS1, HMT1, HNT1, HOS1,
HPD1, HSE1, HSP70, HSP90, HUT1, HYM1, HYR1, HYS2, IDH1, IDH2, IDI1, IDP2, IFA14, IFA21, IFF3, IFF4, IFF6, IFF8, IFF9, IFH1, IHD1, IMP4, INN1, IPL1, IRA2,
IRE1, IRO1, ISC1, JEM1, JIP5, KAP120, KAR4, KCH1, KEL1, KGD2, KIC1, KIP4, KRE1, KRE30, KRE5, KRR1, KSR1, KTI11, KTI12, KTR2, LAC1, LAS1, LCB2, LEA1, LEU3,
LHP1, LIP5, LRG1, LSC1, LSC2, LTV1, MAE1, MAK16, MAK21, MAK5, MAL2, MAL31, MAM33, MAS2, MCD1, MCM6, MDJ2, MDL2, MDM34, MDN1, MED14, MED15, MEF2, MEU1, MEX67,
MFG1, MIA40, MIG1, MIR1, MIS12, MKC1, MLH1, MLH3, MLT1, MMS22, MNN12, MNN23, MNR2, MNT2, MPP10, C5_01700W_A, MPT5, MRE11, MRF1, MRP17, MRP7, MRPL10, MRPL27, MRPL3, MRPL33,
MRPL37, MRPL40, MRPL8, MRPS9, MRR1, MRS7, MRT4, MRV8, MSB2, MSS11, MSS116, MSS4, MST1, MSU1, MTG1, MTG2, MTM1, MTR10, MTR2, MUB1, MYO2, NAG1, NAM7, NAN1, NCS2,
NDE1, NEP1, NHP2, NIK1, NIP7, NMA111, NMD3, NMD5, NOC2, NOC4, NOG1, NOG2, NOP1, NOP13, NOP14, NOP15, NOP4, NOP5, NOP6, NOP8, NOT3, NOT4, NPL4, NPT1, NRP1,
NSA1, NUP49, OAC1, OGG1, OPY2, OYE23, OYE32, PAM16, PAM18, PAPALPHA, PBS2, PCK1, PDA1, PDC2, PDE2, PDI1, PDS5, PDX1, PEA2, PEP3, PEP7, PES1, PET127, PET9, PGA13,
PGA18, PGA25, PGA30, PGA31, PGA32, PGA38, PGA46, PGA49, PHA2, PHHB, PHO4, PHO84, PHO88, PHR1, PHR3, PIF1, PIM1, PIN4, PKH2, PMA1, PMC1, PMR1, PMS1, PMT6, POL1,
POL2, POL32, POL5, POP3, POP4, POT1, PPT1, PR26, PRE10, PRE2, PRE3, PRE5, PRE6, PRE8, PRE9, PRN3, PRN4, PRO3, PRP5, PRP8, PRS1, PRS5, PSF3, PSO2, PSP1,
PTC2, PTC8, PTK2, PTP1, PTP3, PUF3, PUP1, PUP2, PUP3, PUS4, PUS7, PWP1, PWP2, PXP2, QCR9, QDR1, RAD14, RAD23, RAD3, RAD50, RAD6, RAX1, RBR2, RBT1, RCL1,
RCT1, REG1, REI1, REX3, RFC4, RFX2, RGA2, RHD2, RHD3, RIA1, RIM20, RIO2, RIT1, RIX7, RLI1, RLM1, RLP24, RME1, RMP1, RMS1, RMT2, RNR3, ROB1, ROM2, RPA12,
RPA135, RPA190, RPA34, RPC11, RPC19, RPC31, RPC40, RPC53, RPF1, RPF2, RPL4B, RPL5, RPL7, RPL82, RPN1, RPN10, RPN2, RPN3, RPN7, RPN8, RPO21, RPO26, RPO41, RPP1, RPP1A,
RPR2, RPS12, RPS13, RPS19A, RPS27A, RPT1, RPT2, RPT4, RPT5, RPT6, RRN11, RRN3, RRP15, RRP42, RRP6, RRP8, RRP9, RRS1, RSM22, RTA2, RTA3, RXT3, SAC3, SAM35, SAM50,
SAP1, SAP6, SAS10, SCL1, SCW11, SDA1, SDH1, SDH12, SDH4, SDS24, SEC10, SEC12, SEC6, SEF2, SEN1, SEN2, SET6, SFP1, SFT2, SFU1, SGD1, SGE1, SGS1, SGT2, SHA3,
SHE9, SHP1, SIK1, SIT4, SIZ1, SKI2, SKI3, SKN1, SLN1, SMC1, SMC6, SMD2, SMF12, SMI1B, SMM1, SNM1, SNQ2, SNT1, SOD1, SOD3, SOD5, SOF1, SOG2, SOL1, SOU1,
SPA2, SPB1, SPB4, SPE2, SPF1, SPP1, SPT20, SPT23, SPT6, SPT7, SRP101, SRP40, SRP54, SRR1, SSA2, SSD1, SSF1, SSK1, SSU1, SSU72, SSY1, SSY5, SSZ1, STE13, STE23,
STE50, STP4, STV1, SUI3, SUT1, SUV3, SWI6, SWR1, SYS1, TCP1, TEC1, TEF4, TEL1, TFA1, TFG1, THG1, TIF3, TIF35, TIF4631, TIM23, TIM44, TIM54, TIM9, TIP1, TLO1,
TLO10, TLO11, TLO13, TLO16, TLO34, TLO5, TLO7, TLO8, TLO9, TOM1, TOM40, TOR1, TPK1, TPO4, TRA1, TRK1, TRM1, TRM2, TRM9, TRP99, TRY3, TRY6, TSA1, TSM1, TSR1,
TSR2, TTR1, TUF1, TYE7, TYR1, TYS1, UBA1, UBA2, UBI4, UBP1, UBP6, UBR1, UGA1, UGA11, UGA2, UGA3, UGA4, URA2, URA3, URA7, URK1, USO1, UTP13, UTP15, UTP18,
UTP20, UTP21, UTP22, UTP4, UTP5, UTP8, UTP9, VAN1, VID21, VID27, VPS21, VPS27, VPS4, VPS41, VPS53, WAL1, WHI3, WOR2, WSC1, XOG1, YBL053, YCS4, YDJ1, YHB1, YHB5,
YHM2, YIM1, YMC1, YML6, YNK1, YOR1, YPD1, YTM1, YVH1, ZCF1, ZCF13, ZCF17, ZCF23, ZCF26, ZCF29, ZCF31, ZCF38, ZCF39, ZCF5, ZFU2, ZNC1, ZPR1, ZRT2, ZSF1

RNA-seq analysis - TF Over-expression vs WT (indirect evidence; PMID 36004328). Strain CEC5348. Condition: Grown overnight in YPD medium and diluted in fresh YPD medium to OD600 of 0.1 and grown for 4 h upon induction at 30°C. Transcription factor gene overexpression. Genes negatively regulated (369):
ACS1, ADH5, AKR1, ALG6, ALS2, ALS4, ANT1, AQY1, ARE2, ATC1, ATG1, ATM1, ATO2, AUT7, BBC1, BIO2, BLP1, BMT5, BNI4, BPH1, BUB3, C1_00210C_A, C1_00420W_A, C1_00830W_A, GAC1,
C1_01220C_A, C1_01290C_A, C1_01360C_A, C1_01460W_A, C1_01750W_A, C1_01930W_A, C1_01950C_A, C1_02040C_A, C1_02370C_A, MNN44, C1_03120W_A, C1_03140W_A, C1_03400W_A, C1_03490W_A, C1_03510C_A, C1_03750W_A, C1_03960C_A, C1_04110W_A, C1_04910C_A, C1_05120W_A, C1_05440C_A, C1_06350W_A, C1_07040C_A, C1_07980C_A, C1_08760W_A,
MNN47, C1_09310C_A, C1_09610W_A, C1_09650W_A, C1_10420C_A, GPC1, C1_10710C_A, C1_10820C_A, C1_10890C_A, C1_11920W_A, C1_11930W_A, CWP419, C1_12740W_A, C1_12830C_A, C1_14250C_A, C1_14550C_A, C1_14630C_A, C2_00490W_A, C2_00540W_A, C2_00650W_A, C2_00690W_A, C2_00760C_A, C2_00940W_A, C2_02920W_A, C2_02930C_A,
C2_03760C_A, C2_03910C_A, C2_04130W_A, HSH49, C2_07420W_A, C2_07630C_A, C2_08100W_A, C2_08390W_A, C2_09290W_A, RHA1, C2_09680W_A, C2_09710C_A, C2_10050W_A, C2_10600W_A, C3_00940W_A, C3_01180C_A, C3_01260C_A, C3_01540W_A, C3_01940C_A, C3_02630C_A, C3_02790W_A, C3_02920W_A, C3_03230C_A, C3_04360W_A, C3_04970C_A,
C3_05250C_A, C3_05360C_A, C3_05450C_A, C3_05760W_A, C3_06280W_A, C3_06700C_A, C3_06710W_A, C3_06860C_A, C3_07030C_A, C3_07490W_A, C4_00680W_A, C4_00950C_A, C4_01020C_A, C4_01240C_A, C4_02110W_A, DNF3, C4_03600C_A, C4_03960W_A, C4_04360W_A, C4_05440C_A, C4_05590W_A, C4_05900C_A, C4_06140C_A, C4_06370C_A, C4_06470W_A,
C5_00750C_A, C5_02500C_A, C5_02510C_A, C5_02680W_A, C5_02690W_A, C5_03040W_A, RUT1, C5_03150W_A, C5_03960W_A, C5_04050W_A, C5_04360C_A, C5_04870W_A, C5_05070W_A, C5_05210W_A, C6_00290W_A, AIP5, C6_01300W_A, C6_01420C_A, C6_01560W_A, C6_01880W_A, C6_02540C_A, C6_02560W_A, C6_02790C_A, C6_02990W_A, PHO80,
C6_04140C_A, C7_00260C_A, C7_00270W_A, C7_00340C_A, C7_00830C_A, C7_01230C_A, C7_01650W_A, C7_01910C_A, C7_02370W_A, C7_02610C_A, C7_02670W_A, C7_03200C_A, C7_03210W_A, C7_03280C_A, C7_03460W_A, C7_03560W_A, C7_03860W_A, CAF16, CAN2, CAN3, CAS5, CBP1, CCH1, CDC19, CDC21,
CDC27, CDC34, CDC45, CDR4, CLB4, CMK1, COQ6, CRG1, CRK1, CRP1, CRZ2, CR_02300C_A, CR_02510W_A, ATG13, CR_03260W_A, CR_03670W_A, CR_03700C_A, CR_05440W_A, CR_05500C_A, CR_05980W_A, CR_06140W_A, CR_06550C_A, CR_07190W_A, CR_07250C_A, CR_07910C_A,
CR_07920W_A, CR_08300C_A, CR_08830W_A, CR_09330C_A, UBC7, CR_09410W_A, CR_09460C_A, CR_09930W_A, CSH1, CSH3, CTA4, CTA7, CTM1, CYB2, DAK2, DAL9, DAP1, DUG3, DYN1, ECE1, ECM21, ECM38, ENA2, ENG1, ERG1,
ERG10, ERG11, ERG24, ERG3, FAB1, FBA1, FCY2, FMP27, FOX2, FRP3, GAP2, GAP6, GLC3, GLK1, GLK4, GOR1, GPD1, GPM1, GSY1, GYP7, HEM13, HEX1, HGT14, HGT17, HGT6,
HIP1, HMO1, HOL4, HOS3, HRK1, HSE1, HSP70, HWP1, HYM1, IFE2, IML2, INO2, INO4, ISN1, KIS2, KOG1, LAP3, LYP1, LYS142, MAF1, MBP1, MDH1-3, MHP1, MIG1, MIT1,
MNL1, MNN14, MRV2, MRV5, MSN4, MSS4, MYO5, NAT4, NCP1, NPR1, OFD1, ORM1, OSM1, OYE23, PAN1, PCL7, PEX1, PEX13, PEX5, PEX6, PFK1, PFK2, PFK26, PGA10, PGA45,
PGI1, PGK1, PGM2, PHHB, PIKA, PKH2, PMT4, PNG2, POT1-2, PRB1, PRD1, PSF2, PSP1, PXA1, RAD16, RBD1, RBE1, RBK1, RGD3, RHD1, RHR2, RIB4, RIM9, RNR21, RNR22,
RPN4, SBP1, SCS7, SCT1, SCT2, SEC2, SGA1, SIP5, SIZ1, SLA1, SLD1, SLY41, SMI1, SNZ1, SOK1, SRD1, SSN6, STP1, STP2, SUC1, SUR2, SYG1, TGL99, TIP120, TNA1,
TOR1, TPI1, TPO3, TPS1, TPS2, TPS3, TUS1, UGA3, UPC2, URA1, VPS27, WOR2, WOR4, XYL2, YAK1, YPS7, YWP1, ZCF13, ZRT2
